anandamide
Sus scrofa, Comparative Toxicogenomics Database, MeSH C078814

Effects on cell and tissue processes:
- anandamide results in decreased cytochrome-c oxidase activity, in Brain, Mitochondria (PMID 25195527)
- anandamide results in decreased NADH dehydrogenase (ubiquinone) activity, in Brain, Mitochondria (PMID 25195527)
- anandamide results in decreased succinate dehydrogenase (ubiquinone) activity, in Brain, Mitochondria (PMID 25195527)
